The KX Blood-group Antigen (KXA) Family (TC 2.A.112)

Transporter Classification Database family. Class 2: Electrochemical Potential-driven Transporters; subclass 2.A: Porters (uniporters, symporters, antiporters).

McLeod syndrome is an X-linked human disorder characterized by abnormalities in the neuromuscular and hematopoetic systems. The KX blood group antigen mRNA expression pattern correlates with the McLeod phenotype. The KX gene codes for a novel protein with characteristics of membrane transporters. The protein has been proposed to be a Na+ -dependent neutral amine and/or oligopeptide transporter. It is predicted to be 444 amino acyl residues in length and exhibits 10 putative TMSs (Ho et al. 1994). The protein has distant homologues in animals such as Ciona intestinalis (P91583; TC# 2.A.112.1.18). The McLeod phenotype is derived from various forms of XK gene defects that result in the absence of the XK protein, and is defined hematologically by the absence of Kx antigen, weakening of Kell system antigens, and red cell acanthocytosis (Peng et al. 2007). Several of these proteins are Phosphatidyl serine flippases (from the cytoplasmic side of the membrane to the external side).

Two covalently linked proteins, Kell and XK, constitute the Kell blood group system. Kell, a 93-Kd type II glycoprotein, is highly polymorphic and carries all but 1 of the known Kell antigens, and XK, which traverses the membrane 10 times, carries a single antigen, the ubiquitous Kx. The Kell/XK complex is not limited to erythroid tissues and may have multiple physiological roles. Absence of XK is associated with abnormal red cell morphology and late-onset forms of nerve and muscle abnormalities, whereas the other protein component, Kell, is an enzyme whose principal known function is the production of a potent bioactive peptide, ET-3 (Lee et al. 2000). Diverse families may possess lipid scramblase activities. Members of TMEM16 and XKR proteins have been implicated in blood clotting and apoptosis, whereas the scrambling activity of ATG9 and TMEM41B/VMP1 proteins contributes to the synthesis of the autophagosomal membrane during autophagy (Sebinelli et al. 2024).

The X-linked McLeod syndrome is defined by absent Kx red blood cell antigen and weak expression of Kell antigens. Most carriers of this McLeod blood group phenotype have acanthocytosis and elevated serum creatine kinase levels and are prone to develop a severe neurological disorder resembling Huntington's disease. Onset of neurological symptoms ranges between 25 and 60 years, and the penetrance of the disorder appears to be high. Additional symptoms of the McLeod neuroacanthocytosis syndrome that warrant therapeutic and diagnostic considerations include generalized seizures, neuromuscular symptoms leading to weakness and atrophy, and cardiopathy mainly manifesting with atrial fibrillation, malignant arrhythmias and dilated cardiomyopathy (Jung et al. 2007)

A classic feature of apoptotic cells is the cell-surface exposure of phosphatidylserine (PtdSer) as an 'eat me' signal for engulfment. Suzuki et al. 2013 showed that the Xk-family protein Xkr8 mediates PtdSer exposure in response to apoptotic stimuli. Mouse Xkr8(-/-) cells or human cancer cells in which Xkr8 expression was repressed by hypermethylation failed to expose PtdSer during apoptosis and were inefficiently engulfed by phagocytes. Xkr8 was activated directly by caspases and required a caspase-3 cleavage site for its function. CED-8, the only Caenorhabditis elegans Xk-family homolog, also promoted apoptotic PtdSer exposure and cell-corpse engulfment. Thus, Xk-family proteins have evolutionarily conserved roles in promoting the phagocytosis of dying cells by altering the phospholipid distribution in the plasma membrane (Suzuki et al. 2013).

During apoptosis, phosphatidylserine (PS), normally restricted to the inner leaflet of the plasma membrane, is exposed on the surface of apoptotic cells and serves as an 'eat-me' signal to trigger phagocytosis (see previous paragraph). Chen et al. 2013 reported that CED-8, a Caenorhabditis elegans protein implicated in controlling the kinetics of apoptosis and a homologue of the XK family proteins, is a substrate of the CED-3 caspase. Cleavage of CED-8 by CED-3 activates its proapoptotic function and generates a carboxyl-terminal cleavage product, acCED-8, that promotes PS externalization in apoptotic cells and can induce ectopic PS exposure in living cells. Consistent with its role in promoting PS externalization in apoptotic cells, ced-8 is important for cell corpse engulfment in C. elegans. Thus, there is a link between caspase activation and PS externalization, which triggers phagocytosis of apoptotic cells.

The generalized reactions proposed to be catalyzed by KXA family members are:

1) Amino acid or peptide (out) → Amino acid or peptide (in).

2) Phospholipid (inner monolayer of the plasma membrane) → Phospholipid (outer monolayer of the plasma membrane)